16S-rRNA-guanine-1207 (cpd21830) in ModelSEED biochemistry

formula C10H11N5O11P2R2, charge -2; SMILES *OP(=O)([O-])OC[C@H]1O[C@@H](n2cnc3c(=O)[nH]c(N)nc32)[C@H](O)[C@@H]1OP(=O)([O-])O*

Synonyms: 16S rRNA guanine; Guanine1575-in-18StRNAs; Guanine37-in-tRNAPhe; Guanosine-2922-in-27S-pre-rRNA; a 2'-O-methylguanosine in tRNA; a 23S rRNA guanine; a guanine in 16S rRNA; a guanine in 23S rRNA

MetaCyc 16S-rRNA-Guanines, 16S-rRNA-guanine-1207, 16S-rRNA-guanine-1516

Consumed in:
- S-Adenosyl-L-methionine + 16S-rRNA-guanine-1207 <=> S-Adenosyl-homocysteine + H+ + 16S-rRNA-N2-methylguanine1207 (rxn21965, EC 2.1.1.172)
- S-Adenosyl-L-methionine + 16S-rRNA-guanine-1207 <=> S-Adenosyl-homocysteine + H+ + tRNA containing 2'-O-methylguanosine (rxn42003, EC 2.1.1.167, 2.1.1.205)
- Base Q + 16S-rRNA-guanine-1207 <=> Guanine + tRNAs-Asp-with-queuosine (rxn42771, EC 2.4.2.29)
- S-Adenosyl-L-methionine + 16S-rRNA-guanine-1207 <=> S-Adenosyl-homocysteine + H+ + tRNA containing N1-methylguanine (rxn45746, EC 2.1.1.228)
- S-Adenosyl-L-methionine + 16S-rRNA-guanine-1207 <=> S-Adenosyl-homocysteine (rxn47575, EC 2.1.1.309)
- 7-Aminomethyl-7-carbaguanine + 16S-rRNA-guanine-1207 <=> Guanine + tRNA-with-7-aminomethyl-7-deazaguanine (rxn47896)